desi2 (ZFIN:ZDB-GENE-040801-39)
GO-CAM causal activity model. Organism: Danio rerio.

Annotated activities:
- desi2 acts causally upstream of or within convergent extension involved in gastrulation [genetic interaction: PMID 18538138]